Trmt112 (MGI:MGI:1914924)
Organism: Mus musculus
Type: Gene Ontology causal activity model

Annotated activities:
- Trmt112 has protein methyltransferase activity [PMID 18539146]
Other statements:
- Trmt112 (part of protein-containing complex) [PMID 18539146]